Organism: Mus musculus

Receptors in cell-cell communication lists:
Fzd1+Lrp5: listed by CellChatDB v2, LIANA mouse consensus; WNT signalling; secreted signaling; KEGG: mmu04310; PMID 23209147
Fzd1+Lrp6: listed by CellChatDB v2, LIANA mouse consensus; WNT signalling; secreted signaling; KEGG: mmu04310; PMID 23209147
Fzd10+Lrp5: listed by CellChatDB v2, LIANA mouse consensus; WNT signalling; secreted signaling; KEGG: mmu04310; PMID 23209147
Fzd10+Lrp6: listed by CellChatDB v2, LIANA mouse consensus; WNT signalling; secreted signaling; KEGG: mmu04310; PMID 23209147
Fzd2+Lrp5: listed by CellChatDB v2, LIANA mouse consensus; WNT signalling; secreted signaling; KEGG: mmu04310; PMID 23209147
Fzd2+Lrp6: listed by CellChatDB v2, LIANA mouse consensus; WNT signalling; secreted signaling; KEGG: mmu04310; PMID 23209147
Fzd3+Lrp5: listed by CellChatDB v2, LIANA mouse consensus; WNT signalling; secreted signaling; KEGG: mmu04310; PMID 23209147
Fzd3+Lrp6: listed by CellChatDB v2, LIANA mouse consensus; WNT signalling; secreted signaling; KEGG: mmu04310; PMID 23209147
Fzd4 (Frizzled-4): listed by CellTalkDB, ConnectomeDB2025; PMID 24032637, 21856951, 31359032
Fzd4+Lrp5: listed by CellChatDB v2, LIANA mouse consensus; WNT signalling; secreted signaling; KEGG: mmu04310; PMID 23209147
Fzd4+Lrp6: listed by CellChatDB v2, LIANA mouse consensus; WNT signalling; secreted signaling; KEGG: mmu04310; PMID 23209147
Fzd5+Lrp5: listed by CellChatDB v2, LIANA mouse consensus; WNT signalling; secreted signaling; KEGG: mmu04310; PMID 23209147
Fzd5+Lrp6: listed by CellChatDB v2, LIANA mouse consensus; WNT signalling; secreted signaling; KEGG: mmu04310; PMID 23209147
Fzd6+Lrp5: listed by CellChatDB v2, LIANA mouse consensus; WNT signalling; secreted signaling; KEGG: mmu04310; PMID 23209147
Fzd6+Lrp6: listed by CellChatDB v2, LIANA mouse consensus; WNT signalling; secreted signaling; KEGG: mmu04310; PMID 23209147
Fzd7+Lrp5: listed by CellChatDB v2, LIANA mouse consensus; WNT signalling; secreted signaling; KEGG: mmu04310; PMID 23209147
Fzd7+Lrp6: listed by CellChatDB v2, LIANA mouse consensus; WNT signalling; secreted signaling; KEGG: mmu04310; PMID 23209147
Fzd8+Lrp5: listed by CellChatDB v2, LIANA mouse consensus; WNT signalling; secreted signaling; KEGG: mmu04310; PMID 23209147
Fzd8+Lrp6: listed by CellChatDB v2, LIANA mouse consensus; WNT signalling; secreted signaling; KEGG: mmu04310; PMID 23209147
Fzd9+Lrp5: listed by CellChatDB v2, LIANA mouse consensus; WNT signalling; secreted signaling; KEGG: mmu04310; PMID 23209147
Fzd9+Lrp6: listed by CellChatDB v2, LIANA mouse consensus; WNT signalling; secreted signaling; KEGG: mmu04310; PMID 23209147
Fzd3 (Frizzled-3): listed by ConnectomeDB2025; inferred from the human pair; PMID 39229119
Fzd5 (Frizzled-5): listed by ConnectomeDB2025; inferred from the human pair; PMID 21856951
Fzd6 (Frizzled-6): listed by ConnectomeDB2025; inferred from the human pair; PMID 39229119
Fzd7 (Frizzled-7): listed by ConnectomeDB2025; inferred from the human pair; PMID 25892522
Fzd8 (Frizzled-8): listed by ConnectomeDB2025; inferred from the human pair; PMID 39229119
Ror2 (Tyrosine-protein kinase transmembrane receptor ROR2): listed by ConnectomeDB2025; inferred from the human pair; PMID 39229119

Ligand: Wnt2b
Protein name: Protein Wnt-2b